Reaction: tridecanoyl-CoA(4-) + H2O = tridecanoic acid + CoA
Mass and charge balanced.

The same reaction in each source database:
- BiGG: Coenzyme A + H+ + Tridecanoic Acid = H2O H2O + Tridecanoyl Coenzyme A
- VMH: Water + Tridecanoyl-CoA => h + Coenzyme A + Tridecanoic acid

Names: Palmitoyl Coenzyme A Hydrolase

Source identifiers: BiGG HMR_0193, VMH HMR_0193
MetaNetX MNXR158255
